Left side:
- (R)-lactate: CHEBI:16004; formula C3H5O3, charge -1; SMILES C[C@@H](O)C(=O)[O-]
- NADP(+) [NADP(3−)]: CHEBI:58349; formula C21H25N7O17P3, charge -3; SMILES NC(=O)c1ccc[n+]([C@@H]2O[C@H](COP(=O)([O-])OP(=O)([O-])OC[C@H]3O[C@@H](n4cnc5c(N)ncnc54)[C@H](OP(=O)([O-])[O-])[C@@H]3O)[C@@H](O)[C@H]2O)c1
Right side:
- pyruvate: CHEBI:15361; formula C3H3O3, charge -1; SMILES CC(=O)C(=O)[O-]
- NADPH [NADPH(4−)]: CHEBI:57783; formula C21H26N7O17P3, charge -4; SMILES NC(=O)C1=CN([C@@H]2O[C@H](COP(=O)([O-])OP(=O)([O-])OC[C@H]3O[C@@H](n4cnc5c(N)ncnc54)[C@H](OP(=O)([O-])[O-])[C@@H]3O)[C@@H](O)[C@H]2O)C=CC1
- H(+) [hydron]: CHEBI:15378; formula H, charge 1; SMILES [H+]
Reaction SMILES (left to right): C[C@@H](O)C(=O)[O-].NC(=O)C1=CC=C[N+]([C@@H]2O[C@H](COP(=O)([O-])OP(=O)([O-])OC[C@H]3O[C@@H](N4C=NC5=C4N=CN=C5N)[C@H](OP(=O)([O-])[O-])[C@@H]3O)[C@@H](O)[C@H]2O)=C1>>CC(=O)C(=O)[O-].NC(=O)C1=CN([C@@H]2O[C@H](COP(=O)([O-])OP(=O)([O-])OC[C@H]3O[C@@H](N4C=NC5=C4N=CN=C5N)[C@H](OP(=O)([O-])[O-])[C@@H]3O)[C@@H](O)[C@H]2O)C=CC1.[H+]
Status: approved, chemically balanced.

Enzymes curated in Swiss-Prot (2 proteins, 2 organisms):
- Enterococcus faecium (Streptococcus faecium): vanH, D-specific alpha-keto acid dehydrogenase (Q05709; physiological direction right-to-left; experimental; PMID:1931965, PMID:9605319)
- Vitis vinifera (Grape): 2KGR, Glyoxylate/hydroxypyruvate/pyruvate reductase 2KGR (A5CAL1; physiological direction right-to-left; experimental; PMID:31488549)

Literature: PMID:1931965, PMID:31488549

These participants make up RHEA:62968: (R)-lactate + NADP(+) = pyruvate + NADPH + H(+)
Gene Ontology function: GO:0047809 D-lactate dehydrogenase activity
Specific form of: (R)-lactate + A = pyruvate + AH2 (RHEA:15089); a (2R)-2-hydroxycarboxylate + NADP(+) = a 2-oxocarboxylate + NADPH + H(+) (RHEA:35735)
